RHEA:47792: cytidine(4447) in 28S rRNA + S-adenosyl-L-methionine = 5-methylcytidine(4447) in 28S rRNA + S-adenosyl-L-homocysteine + H(+)

Left side:
- cytidine(4447) in 28S rRNA: GENERIC:11917; reactive part CMP residue (CHEBI:82748, position 4447)
- S-adenosyl-L-methionine [S-adenosyl-L-methionine zwitterion]: CHEBI:59789; formula C15H23N6O5S, charge 1; SMILES C[S+](CC[C@H]([NH3+])C(=O)[O-])C[C@H]1O[C@@H](n2cnc3c(N)ncnc32)[C@H](O)[C@@H]1O
Right side:
- 5-methylcytidine(4447) in 28S rRNA: GENERIC:11918; reactive part 5-methylcytidine 5'-phosphate residue (CHEBI:74483, position 4447)
- S-adenosyl-L-homocysteine [S-adenosyl-L-homocysteine zwitterion]: CHEBI:57856; formula C14H20N6O5S, charge 0; SMILES Nc1ncnc2c1ncn2[C@@H]1O[C@H](CSCC[C@H]([NH3+])C(=O)[O-])[C@@H](O)[C@H]1O
- H(+) [hydron]: CHEBI:15378; formula H, charge 1; SMILES [H+]
Reaction SMILES (left to right): *O[C@H]1[C@@H](O)[C@H](N2C=CC(N)=NC2=O)O[C@@H]1COP(*)(=O)[O-].C[S+](CC[C@H]([NH3+])C(=O)[O-])C[C@H]1O[C@@H](N2C=NC3=C2N=CN=C3N)[C@H](O)[C@@H]1O>>*O[C@H]1[C@@H](O)[C@H](N2C=C(C)C(N)=NC2=O)O[C@@H]1COP(*)(=O)[O-].NC1=NC=NC2=C1N=CN2[C@@H]1O[C@H](CSCC[C@H]([NH3+])C(=O)[O-])[C@@H](O)[C@H]1O.[H+]
Status: approved, chemically balanced.
Specific form of: a cytidine in 28S rRNA + S-adenosyl-L-methionine = a 5-methylcytidine in 28S rRNA + S-adenosyl-L-homocysteine + H(+) (RHEA:47788)

Enzymes curated in Swiss-Prot (1 proteins, 1 organisms):
- Homo sapiens (Human): NOP2, 28S rRNA (cytosine(4447)-C(5))-methyltransferase (P46087; experimental; PMID:26196125, PMID:36161484)

Literature: PMID:23913415
